Curated chemical-gene interactions, Comparative Toxicogenomics Database
Organism: Homo sapiens

The compound results in increased expression of protein:
- CCND1, CDKN1A, TP53 (PMID 15276080)

The compound results in decreased expression of protein:
- FGF2 (PMID 12576464)

The compound results in decreased phosphorylation of protein:
- RB1 (PMID 15276080)

Interactions in context:
- [the compound co-treated with Docetaxel] results in decreased expression of FGF2 protein (PMID 12576464)
- [the compound co-treated with Docetaxel] results in decreased expression of MMP9 protein (PMID 12576464)

Effects on cell and tissue processes:
- Docetaxel promotes the reaction [the compound results in increased apoptotic process], in Umbilical Cord, Blood Vessels, Endothelium, Cells, Cultured (PMID 12576464)
- Docetaxel promotes the reaction [the compound results in increased apoptotic process] (PMID 12576464)
- the compound promotes the reaction [Gemcitabine results in increased apoptotic process], in Urinary Bladder, Cell Line, Tumor (PMID 15371876)
- the compound results in increased apoptotic process, in Umbilical Cord, Blood Vessels, Endothelium, Cells, Cultured (PMID 12576464)
- the compound results in increased apoptotic process, in Cell Line, Tumor (PMID 12576464)
- the compound results in increased apoptotic process (PMID 12576464)
- the compound results in increased cell differentiation, in Umbilical Veins, Endothelial Cells, Cells, Cultured (PMID 16643188)
- Docetaxel promotes the reaction [the compound results in decreased cell population proliferation], in Umbilical Cord, Blood Vessels, Endothelium, Cells, Cultured (PMID 12576464)
- Docetaxel promotes the reaction [the compound results in decreased cell population proliferation], in Cell Line, Tumor (PMID 12576464)
- the compound results in decreased cell population proliferation, in Umbilical Cord, Blood Vessels, Endothelium, Cells, Cultured (PMID 12576464)
- the compound results in decreased cell population proliferation, in Cell Line, Tumor (PMID 12576464)

Compound: O-(Chloroacetylcarbamoyl)fumagillol (MeSH D000077609)
